Curated chemical-gene interactions, Comparative Toxicogenomics Database
Organism: Homo sapiens

The compound results in decreased expression of mRNA:
- ABCB8, ADH7, ALDOC, AP1B1, AP2A1, ARL8A, ASH1L, ATP13A1, ATP1A3, BAZ1B, BCL2L1, CA8, CASP2, CBX5, CCNK, CDC25A, CFL1, CSNK1G1, ENAH, EPN1, FLOT2, G6PD, GAPDH, H4C11, H4C16, H4C2, H4C3, H4C4, H4C6, HMGB1, KIF1A, KMT2A, LDHA, MCM4, MYH9, MYO1E, NEIL2, NHERF2, PAK4, PFKL, PTPRN, RAB3A, RAD50, SAFB, SEPTIN9, SLC16A3, SLC25A10, SLC39A3, STMN1, SYT13, TOP1, TOP2A, TRIM28, TUBB, VAMP2, VIL1, WASL, YKT6 (PMID 20162321)

The compound results in increased expression of mRNA:
- AP1G2, ATF3, ATF6B, BEST1, CA11, CA9, CASP4, CCNC, CDKL3, COG3, COPZ2, DDIT3, DUSP3, EGFL6, FGF8, GADD45A, GALNT1, HERPUD1, HSPA1A, HSPB1, HYOU1, INSRR, ITPR3, KCNJ4, MS4A3, MT1A, MT1B, MT1E, MT1F, MT1G, MT1H, MT1JP, MT1X, MT2A, PGLYRP1, PRKDC, RAB37, RAD9A, RIPK3, SERPINA1, SORCS3, SSR2, STX5, TGFBR1, TNFRSF10B, TSC1, VEGFC (PMID 20162321)

Compound: bis-N,N-dimethylamino-2-(N-methylpyrrolyl)methyl cyclopentadienyl titanium (IV) (MeSH C551172)
